Reaction: NADH + H+ + O2 + Ethane <-> NAD+ + H2O + Ethanol (SABIO-RK)

Methylosinus trichosporium: methane monooxygenase (soluble) (EC 1.14.13.25), mmoB (P27356). Source: Key amino acid residues in the regulation of soluble methane monooxygenase catalysis by component B (PMID 12741818).
  - NADH + O2 + Ethane + H+ => H2O + NAD+ + Ethanol
  - Ethane + O2 + NADH + H+ => NAD+ + H2O + Ethanol